benzoyl-CoA 3-monooxygenase
Rhea reaction RHEA:23216

Enzyme classification: EC 1.14.13.58, benzoyl-CoA 3-monooxygenase
Equation: benzoyl-CoA + NADPH + O2 + H(+) = 3-hydroxybenzoyl-CoA + NADP(+) + H2O
Left side:
- benzoyl-CoA [benzoyl-CoA(4−)]: CHEBI:57369; formula C28H36N7O17P3S, charge -4; SMILES CC(C)(COP(=O)([O-])OP(=O)([O-])OC[C@H]1O[C@@H](n2cnc3c(N)ncnc32)[C@H](O)[C@@H]1OP(=O)([O-])[O-])[C@@H](O)C(=O)NCCC(=O)NCCSC(=O)c1ccccc1
- NADPH [NADPH(4−)]: CHEBI:57783; formula C21H26N7O17P3, charge -4; SMILES NC(=O)C1=CN([C@@H]2O[C@H](COP(=O)([O-])OP(=O)([O-])OC[C@H]3O[C@@H](n4cnc5c(N)ncnc54)[C@H](OP(=O)([O-])[O-])[C@@H]3O)[C@@H](O)[C@H]2O)C=CC1
- O2 [dioxygen]: CHEBI:15379; formula O2, charge 0; SMILES O=O
- H(+) [hydron]: CHEBI:15378; formula H, charge 1; SMILES [H+]
Right side:
- 3-hydroxybenzoyl-CoA [3-hydroxybenzoyl-CoA(4−)]: CHEBI:57342; formula C28H36N7O18P3S, charge -4; SMILES CC(C)(COP(=O)([O-])OP(=O)([O-])OC[C@H]1O[C@@H](n2cnc3c(N)ncnc32)[C@H](O)[C@@H]1OP(=O)([O-])[O-])[C@@H](O)C(=O)NCCC(=O)NCCSC(=O)c1cccc(O)c1
- NADP(+) [NADP(3−)]: CHEBI:58349; formula C21H25N7O17P3, charge -3; SMILES NC(=O)c1ccc[n+]([C@@H]2O[C@H](COP(=O)([O-])OP(=O)([O-])OC[C@H]3O[C@@H](n4cnc5c(N)ncnc54)[C@H](OP(=O)([O-])[O-])[C@@H]3O)[C@@H](O)[C@H]2O)c1
- H2O [water]: CHEBI:15377; formula H2O, charge 0; SMILES O
Reaction SMILES (left to right): CC(C)(COP(=O)([O-])OP(=O)([O-])OC[C@H]1O[C@@H](N2C=NC3=C2N=CN=C3N)[C@H](O)[C@@H]1OP(=O)([O-])[O-])[C@@H](O)C(=O)NCCC(=O)NCCSC(=O)C1=CC=CC=C1.NC(=O)C1=CN([C@@H]2O[C@H](COP(=O)([O-])OP(=O)([O-])OC[C@H]3O[C@@H](N4C=NC5=C4N=CN=C5N)[C@H](OP(=O)([O-])[O-])[C@@H]3O)[C@@H](O)[C@H]2O)C=CC1.O=O.[H+]>>CC(C)(COP(=O)([O-])OP(=O)([O-])OC[C@H]1O[C@@H](N2C=NC3=C2N=CN=C3N)[C@H](O)[C@@H]1OP(=O)([O-])[O-])[C@@H](O)C(=O)NCCC(=O)NCCSC(=O)C1=CC=CC(O)=C1.NC(=O)C1=CC=C[N+]([C@@H]2O[C@H](COP(=O)([O-])OP(=O)([O-])OC[C@H]3O[C@@H](N4C=NC5=C4N=CN=C5N)[C@H](OP(=O)([O-])[O-])[C@@H]3O)[C@@H](O)[C@H]2O)=C1.[H]O[H]
Status: approved, chemically balanced.
Gene Ontology function: GO:0047090 benzoyl-CoA 3-monooxygenase activity
Cross-references: MetaCyc 1.14.13.58-RXN; KEGG R02449

Literature: PMID:7851381
